Auditory signal pathway and possible insults to the auditory nervous system caused by Alzheimer’s disease
Cognitive Decline, Dementia, Alzheimer’s Disease and Presbycusis: Examination of the Possible Molecular Mechanism. Yilin Shen, et al. Front Neurosci. 2018;12:394. PMC6002513, F1

Auditory signal pathway and possible insults to the auditory nervous system caused by Alzheimer’s disease. The auditory nervous pathway originates from spiral ganglion cells in cochlea. Then, the axons of spiral ganglion cells project to the cochlear nucleus complex. Next, most of the axons from the cochlear nucleus complex cross the midline and ascend in the contralateral lateral lemniscus, terminating in the inferior colliculus and medial geniculate body. Another part of axons project to the superior olivary nucleus and then terminate in the inferior colliculus and medial geniculate body. Finally, all ascending neurons form an auditory radiation and terminate in the auditory center of the transverse temporal gyrus. Every link in the auditory pathway may display pathological changes associated with AD, thus leading to hearing impairment.
